3-deazaadenosine
Mus musculus, Comparative Toxicogenomics Database, MeSH C018258

Interactions in context:
- 3-deazaadenosine promotes the reaction [cadmium sulfate results in decreased expression of GCLC protein] (PMID 39798863)
- 3-deazaadenosine promotes the reaction [cadmium sulfate results in increased expression of HMOX1 protein] (PMID 39798863)
- 3-deazaadenosine promotes the reaction [cadmium sulfate results in increased expression of NFE2L2 protein] (PMID 39798863)
- 3-deazaadenosine promotes the reaction [cadmium sulfate results in decreased expression of SOD1 protein] (PMID 39798863)

Effects on cell and tissue processes:
- 3-deazaadenosine promotes the reaction [cadmium sulfate results in increased negative regulation of superoxide dismutase activity], in Pancreas, Islets of Langerhans, Cell Line, Tumor (PMID 39798863)
- 3-deazaadenosine promotes the reaction [cadmium sulfate results in increased positive regulation of apoptotic process], in Pancreas, Islets of Langerhans, Cell Line, Tumor (PMID 39798863)
- 3-deazaadenosine inhibits the reaction [cadmium sulfate results in increased positive regulation of lipid catabolic process], in Pancreas, Islets of Langerhans, Cell Line, Tumor (PMID 39798863)
